A pathway curated in 1 organisms.

Members:
- Morphine 6-dehydrogenase (EC 1.1.1.218), 1 protein: morphine + NAD(+) = morphinone + NADH + H(+); morphine + NADP(+) = morphinone + NADPH + H(+)

Pathway: codeine degradation (alkaloid degradation).
